methylglyoxal degradation IX

Organism: Saccharomyces cerevisiae S288C
Source: YeastCyc 27.5

Identifier: PWY-8458
Pathway class: Methylglyoxal Detoxification

Reaction steps:
1. (R)-lactate + H+ => methylglyoxal + H2O (EC 4.2.1.130; GLYOXIII-RXN)
   enzyme: glutathione-independent glyoxalase, gene not recorded; evidence: experimental, PMID 26370081
